# TBC1 domain family member 10
KEGG ortholog K19944
Symbol: TBC1D10

Functional classification
* KEGG Orthology (KO) > Brite Hierarchies > Protein families: genetic information processing > Membrane trafficking
* Membrane trafficking > Exocytosis > Small GTPases and associated proteins > Rab associated proteins

Genes in model organisms
* Homo sapiens (human): TBC1D10B, TBC1D10C, TBC1D10A
* Mus musculus (house mouse): Tbc1d10a, Tbc1d10c, Tbc1d10b
* Drosophila melanogaster (fruit fly): wkd
* Caenorhabditis elegans (nematode): tbc-10
* Rattus norvegicus (rat): Tbc1d10a, Tbc1d10c, Tbc1d10b
* Danio rerio (zebrafish): tbc1d10c, tbc1d10aa, tbc1d10b, tbc1d10ab

Cross-references
* GO: 0005096 0017137

References
* Itoh T and Fukuda M. Identification of EPI64 as a GTPase-activating protein specific for Rab27A. J Biol Chem 281:31823-31 (2006) PMID:16923811
